Caption: Dopamine-glutamate circuitry underlying CS-induced reinstatement of drug seeking. VTA dopamine (DA) input into the NAcore mediates CS-induced reinstatement. DA input into the PFC may also modulate rapid, transient glutamatergic plasticity in the NAcore in response to drug-associated CSs and mediates drug seeking behavior. DA input into the BLA may alter excitatory inputs into the NAcore and reciprocal BLA-PFC signaling. As well, DA input into the vHPC has been implicated in CS-induced reinstatement of drug seeking, and glutamatergic projections from the vHPC to the VTA may be an indirect pathway through which the HPC modulates dopaminergic input into other brain regions.
Paper: The Winding Road to Relapse: Forging a New Understanding of Cue-Induced Reinstatement Models and Their Associated Neural Mechanisms. Mark D. Namba, et al. Front Behav Neurosci. 2018;12:17. PMC5811475, F1
Pathway figure: Dopamine-glutamate circuitry underlying CS-induced reinstatement of drug seeking
